integrin
Organism: Homo sapiens
Source: OmniPath, functional category of intercellular communication
Parent category: cell adhesion

Members (7):
- ITGA6, ITGA9, ITGAD, ITGAE, ITGAL, ITGB2, ITGB7